Reaction: 6alpha-hydroxygermacra-1(10),4,11(13)-trien-12-oate + H(+) = (+)-costunolide + H2O
Mass and charge balanced.
Compounds:
- 6alpha-hydroxygermacra-1(10),4,11(13)-trien-12-oate (MNXM147869; chebi:141318), C15H21O3, charge -1, SMILES C=C(C(=O)[O-])[C@@H]1CC/C(C)=C/CC/C(C)=C/[C@H]1O
- H(+) (MNXM1; mnx:PROTON), H, charge 1, SMILES [H+]
- (+)-costunolide (MNXM735753; chebi:3900), C15H20O2, charge 0, SMILES C=C1C(=O)O[C@@H]2/C=C(\C)CC/C=C(\C)CC[C@@H]12
- H2O (WATER; mnx:WATER), H2O, charge 0, SMILES [H]O[H]

The same reaction in each source database:
- KEGG: 6alpha-Hydroxygermacra-1(10),4,11(13)-trien-12-oate <=> Costunolide + H2O
- MetaCyc: 6alpha-hydroxy-germacra-1(10),4,11(13)-trien-12-oate + H+ => (+)-costunolide (12,6alpha) + H2O
- Rhea: 6alpha-hydroxygermacra-1(10),4,11(13)-trien-12-oate + H(+) = (+)-costunolide + H2O
- ModelSEED: H+ + 6alpha-germacrene A acid = H2O + Costunolide

Names: costunolide synthase
EC numbers: 1.14.14.150 (costunolide synthase)
Source identifiers: KEGG R12132, MetaCyc RXN-15459, Rhea 56992, ModelSEED rxn45592
MetaNetX MNXR119378
